phenethyl salicylate
Homo sapiens, Comparative Toxicogenomics Database, MeSH C526490

Phenethyl salicylate results in increased activity of protein:
- ESR1 (PMID 22197706)
